Relations of Homo sapiens MIR498 in Comparative Toxicogenomics Database, through Pathway Commons

MIR498 is affected by 17beta-estradiol [PMID 30328349]; Radon [PMID 23294299]; benzo[a]pyrene [PMID 27901495]; birabresib [PMID 30076183]; chromium(6+) [PMID 35101437]; decabromodiphenyl ether [PMID 34166751]; paraquat [PMID 25314302, 28619522]; progesterone [PMID 30328349]; sodium fluoride [PMID 26339601].